GPRASP1 (G protein-coupled receptor associated sorting protein 1)
Signalling relations curated in SPIKE. Organism: Homo sapiens.

- Interacts with: LAMTOR5 (IP) [PMID 16169070]; TFG (IP) [PMID 16169070]; STMN2 (IP) [PMID 16169070]; OFD1 (IP) [PMID 16169070]; GLYAT (IP) [PMID 16169070]; LRP2 (IP) [PMID 16713569]; CRIP1 (IP) [PMID 16169070]; HMOX2 (IP) [PMID 16169070]; PBK (IP) [PMID 16169070]; C8orf33 (Y2H) [PMID 16169070]; MTF2 (IP) [PMID 16169070]; SNAPIN (IP) [PMID 16169070]; GDF11 [PMID 18596030]; PFDN1 (IP) [PMID 16169070]; TAC3 (IP) [PMID 16169070]; VOPP1 [PMID 15086532]